long-chain fatty acid omega-monooxygenase
Rhea reaction RHEA:41728

Enzyme classification: EC 1.14.14.80, long-chain fatty acid omega-monooxygenase
Equation: (9Z)-octadecenoate + reduced [NADPH--hemoprotein reductase] + O2 = 18-hydroxy-(9Z)-octadecenoate + oxidized [NADPH--hemoprotein reductase] + H2O + H(+)
Participants:
- (9Z)-octadecenoate [oleate]: CHEBI:30823; formula C18H33O2, charge -1; SMILES CCCCCCCC/C=C\CCCCCCCC(=O)[O-]
- reduced [NADPH--hemoprotein reductase]: GENERIC:11964; reactive part FMNH2 (CHEBI:57618)
- O2 [dioxygen]: CHEBI:15379; formula O2, charge 0; SMILES O=O
- 18-hydroxy-(9Z)-octadecenoate [18-hydroxyoleate]: CHEBI:78424; formula C18H33O3, charge -1; SMILES O=C([O-])CCCCCCC/C=C\CCCCCCCCO
- oxidized [NADPH--hemoprotein reductase]: GENERIC:11965; reactive part FMN (CHEBI:58210)
- H2O [water]: CHEBI:15377; formula H2O, charge 0; SMILES O
- H(+) [hydron]: CHEBI:15378; formula H, charge 1; SMILES [H+]
Reaction SMILES (left to right): CCCCCCCC/C=C\CCCCCCCC(=O)[O-].CC1=C(C)C=C2C(=C1)NC1=C(NC(=O)NC1=O)N2C[C@H](O)[C@H](O)[C@H](O)COP(=O)([O-])[O-].O=O>>O=C([O-])CCCCCCC/C=C\CCCCCCCCO.CC1=C(C)C=C2C(=C1)/N=C1/C(=O)[N-]C(=O)N=C1N2C[C@H](O)[C@H](O)[C@H](O)COP(=O)([O-])[O-].[H]O[H].[H+]
Status: approved, chemically balanced.
Gene Ontology function: GO:0102033 long-chain fatty acid omega-hydroxylase activity
Cross-references: MetaCyc RXN-16400; KEGG R09452
Specific form of: an omega-methyl-long-chain fatty acid + reduced [NADPH--hemoprotein reductase] + O2 = an omega-hydroxy-long-chain fatty acid + oxidized [NADPH--hemoprotein reductase] + H2O + H(+) (RHEA:56748)

Enzymes curated in Swiss-Prot (7 proteins, 4 organisms):
- Homo sapiens (Human): CYP4A11, Cytochrome P450 4A11 (Q02928; physiological direction left-to-right; experimental; PMID:10553002); CYP4F11, Cytochrome P450 4F11 (Q9HBI6; physiological direction left-to-right; experimental; PMID:19932081)
- Rattus norvegicus (Rat): Cyp4a10, Cytochrome P450 4A10 (P08516; physiological direction left-to-right; experimental; PMID:10620324)
- Starmerella bombicola (Yeast) (Candida bombicola): cyp52M1, Cytochrome P450 52-M1 (B8QHP1; experimental; PMID:24242247); cyp52E3, Cytochrome P450 52-E3 (B8QHP3; experimental; PMID:24242247); cyp52N1, Cytochrome P450 52-N1 (B8QHP5; experimental; PMID:24242247)
- Mus musculus (Mouse): Cyp4a10, Cytochrome P450 4A10 (O88833; physiological direction left-to-right; by similarity)

Literature: PMID:10620324, PMID:19700560, PMID:24242247, PMID:10553002, PMID:19932081
